SynGO synapse annotation of CHRNE
Organism: Bos taurus
Type: Gene Ontology causal activity model
Rationale: Background: The nACHR epsilon subunit is expressed during fetal development and are replaced gradually by the nAChR gamma subunit. This paper proposes this idea for the first time. Fig.1+2: nAChRs expressed in oocytes that contain the epsilon or the gamma subunit display difference (in combination with the alpha1, beta1 and delta subunits) in their gating properties. Table 1: Comparison of single channel properties in fetal and adult muscle show differences in single channel properties that resemble properties of nAChRs that contain the epsilon or the gamma subunit expressed in oocytes. Fig.4: The epsilon and gamma nACHR subunits are differentially expressed in a fetal to adult muscle tissue. This shows that there is a developmental switch from the epsilon to the gamma subunit containing receptor subtype. This observation matches the Ephys observations in oocytes and fetal/adult muscle tissue.. Experimental description: Data is on fetal and adult bovine muscle tissue.
Gene products: CHRNE

Annotated activities:
1. transmitter-gated monoatomic ion channel activity involved in regulation of postsynaptic membrane potential, enabled by CHRNE [cell-based assay, over expression analysis, patch-clamp recording: PMID 2423878]
   occurs in: neuromuscular junction [PMID 2423878]